Ofd1 (MGI:MGI:1350328)
Organism: Mus musculus
Type: Gene Ontology causal activity model

Annotated activities:
- Ofd1 acts causally upstream of or within axoneme assembly [mutant phenotype: PMID 16311594]
Other statements:
- Ofd1 (located in centriolar satellite) [direct assay: PMID 24469809]
- Ofd1 (located in centriole) [direct assay: PMID 29487109]
- Ofd1 (located in centrosome) [sequence orthology: GO_REF:0000008]
- Ofd1 (located in ciliary basal body) [sequence orthology: GO_REF:0000008]